Pathway figure: Folate, vitamin B6, and vitamin B12 in homocysteine metabolism
Paper: Homocysteine, B vitamins, and cardiovascular disease: a Mendelian randomization study. Shuai Yuan, et al. BMC Med. 2021;19:97. PMC8063383, F1

Caption: Overview of folate, vitamin B6, and vitamin B12 in homocysteine metabolism. Homocysteine is reconverted to methionine by receiving a methyl group from 5-methyltetrahydrofolate, the active form of folate, or betaine in the remethylation pathway. Irreversible removal of homocysteine occurs through the transsulphuration pathway where homocysteine condenses with serine to form cystathionine
